MNXR198370: reaction in the MetaNetX namespace

Reaction: 5,6-diamino-2,4-dihydroxypyrimidine + alpha-D-ribofuranose 5-phosphate = 5-Amino-6--5-phosphoribosylaminouracil + 2 H(+) + H2O
Mass and charge balanced.

The same reaction in each source database:
- ModelSEED rxn46444: H2O + 5-Amino-6--5-phosphoribosylaminouracil = ribose-5-phosphate + 5,6-diamino-2,4-dihydroxypyrimidine
